Reaction: Starch + Orthophosphate <=> 1,4-alpha-D-Glucan + D-Glucose 1-phosphate
KEGG reaction R06185

Equation
Starch + Orthophosphate <=> 1,4-alpha-D-Glucan + D-Glucose 1-phosphate

Compounds
- Orthophosphate (C00009, H3PO4)
- D-Glucose 1-phosphate (C00103, C6H13O9P)

Enzymes
- glycogen phosphorylase (EC 2.4.1.1)

Comment
- Same as: R02111
